Pathway figure: Dissecting the Roles of LncRNAs in the Development of Periventricular White Matter Damage
Paper: Dissecting the Roles of LncRNAs in the Development of Periventricular White Matter Damage. Xinyu Wang, et al. Front Genet. 2021;12:641526. PMC8120246, F6
Candidate Homo sapiens genes, from OCR of the figure and alias matching: CSF1, IL1A, TNF, TGFB1, IFNG, CSF1R, IFNB1, IL1R1, TGFBR1, OSCAR, TREM2, FCGR1A, SIRPB1, STAT1, BTK, SYK, SOCS1, JAK1, CYLD, FHL2, TRAF2, GAB2, TAB1, BLNK, PLCG2, FYN, NCF4, IRF9, IKBKG, CHUK, IKBKB, AKT3, MAPK8, PPP3CA, NFKB2, NFKBIA, NFATC1, NFATC2, FOSL2, MITF, CREB1, PPARG, CTSK, ACP5, CALCR, ITGB3, FOS
Candidate Mus musculus genes, from OCR of the figure and alias matching: Csf1, Il1a, Tnf, Tgfb1, Ifng, Csf1r, Ifnb1, Il1r1, Tgfbr1, Oscar, Trem2, Stat1, Btk, Syk, Socs1, Jak1, Cyld, Fhl2, Traf2, Gab2, Tab1, Blnk, Plcg2, Fyn, Ncf4, Irf9, Map3k14, Ikbkg, Chuk, Ikbkb, Akt3, Mapk8, Ppp3ca, Nfkb2, Nfkbia, Nfatc1, Nfatc2, Fosl2, Mitf, Creb1, Pparg, Ctsk, Acp5, Calcr, Itgb3, Fos

Caption: Pathway analysis of the Osteoclast Differentiation signaling pathway. Red rectangles represent mRNAs that are significantly differently expressed in this sequencing.
